RHEA:14901: casbene synthase

Enzyme classification: EC 4.2.3.8, casbene synthase
Equation: (2E,6E,10E)-geranylgeranyl diphosphate = casbene + diphosphate
Left side:
- (2E,6E,10E)-geranylgeranyl diphosphate [2-trans,6-trans,10-trans-geranylgeranyl diphosphate(3−)]: CHEBI:58756; formula C20H33O7P2, charge -3; SMILES CC(C)=CCC/C(C)=C/CC/C(C)=C/CC/C(C)=C/COP(=O)([O-])OP(=O)([O-])[O-]
Right side:
- casbene: CHEBI:17695; formula C20H32, charge 0; SMILES C/C1=C\CC/C(C)=C/C2C(CC/C(C)=C/CC1)C2(C)C
- diphosphate [diphosphate(3−)]: CHEBI:33019; formula HO7P2, charge -3; SMILES O=P([O-])([O-])OP(=O)([O-])O
Reaction SMILES (left to right): CC(C)=CCC/C(C)=C/CC/C(C)=C/CC/C(C)=C/COP(=O)([O-])OP(=O)([O-])[O-]>>C/C1=C\CC/C(C)=C/C2C(CC/C(C)=C/CC1)C2(C)C.O=P([O-])([O-])OP(=O)([O-])O
Status: approved, chemically balanced.
Gene Ontology function: GO:0050449 casbene synthase activity
Cross-references: MetaCyc CASBENE-SYNTHASE-RXN; KEGG R02064

Enzymes curated in Swiss-Prot (1 proteins, 1 organisms):
- Ricinus communis (Castor bean): RCOM_1574350, Casbene synthase, chloroplastic (P59287)

Literature: PMID:3985625, PMID:27506796
